# 7alpha,17beta-Dihydroxy-17alpha-methylandrost-4-en-3-one
KEGG compound C14891
Also called: 7alpha-Hydroxy-17alpha-methyltestosterone

[Properties]
Formula: C20H30O3
Exact mass: 318.2195
Mol weight: 318.4504

[Cross-references]
PubChem: 17395889
ChEBI: 79418
NIKKAJI: J2.790.364I
